# aryl-aldehyde dehydrogenase
EC 1.2.1.29
Class: Oxidoreductases > Acting on the aldehyde or oxo group of donors > With NAD+ or NADP+ as acceptor
Systematic name: aryl-aldehyde:NAD+ oxidoreductase

Reaction
- an aromatic aldehyde + NAD+ + H2O = an aromatic acid + NADH + H+

Reactions in KEGG
- Aromatic aldehyde + NAD+ + H2O <=> Aromatic acid + NADH + H+ (R01486)
- Gentisate aldehyde + NAD+ + H2O <=> 2,5-Dihydroxybenzoate + NADH + H+ (R02655)
- 4-Hydroxyphenylacetaldehyde + NAD+ + H2O <=> 4-Hydroxyphenylacetate + NADH + H+ (R02695)
- 3,4-Dihydroxyphenylacetaldehyde + NAD+ + H2O <=> 3,4-Dihydroxyphenylacetate + NADH + H+ (R03300)
- 4-Isopropylbenzaldehyde + NAD+ + H2O <=> p-Cumate + NADH + H+ (R05235)

Substrates
- aromatic aldehyde; NAD+; H2O

Products
- aromatic acid; NADH; H+

Pathways
- Tyrosine metabolism (map00350)
- Xylene degradation (map00622)
- Metabolic pathways (map01100)
- Microbial metabolism in diverse environments (map01120)

Comment
- Oxidizes a number of aromatic aldehydes, but not aliphatic aldehydes.

History
- EC 1.2.1.29 created 1972

References
- Raison JK et al. The oxidation of gentisaldehyde by nicotinamide-adenine dinucleotide-specific, aromatic aldehyde dehydrogenase from rabbit liver. Biochim Biophys Acta 118:285-98 (1966) PMID:4289834
